acetylglutamate kinase (Acetylglutamate kinase, argB, UniProt P0A6C8)

Organism: Escherichia coli K-12
EC: 2.7.2.8
Copies in the complex: 2

Reactions catalysed:
N-Acetyl-L-glutamic acid + Adenosine triphosphate => Adenosine diphosphate + N-Acetyl-L-glutamyl 5-phosphate

Function:
Involved in acetylglutamate kinase activity. ATP + N-acetyl-L-glutamate = ADP + N-acetyl-L- glutamate 5-phosphate.